A biochemical reaction

[Equation]
4-Guanidinobutanal + NAD+ + H2O <=> 4-Guanidinobutanoate + NADH + H+

[Compounds]
H2O (C00001, H2O)
NAD+ (C00003, C21H28N7O14P2)
NADH (C00004, C21H29N7O14P2)
H+ (C00080, H)
4-Guanidinobutanoate (C01035, C5H11N3O2)
4-Guanidinobutanal (C02647, C5H11N3O)

[Substrate-product pairs]
NAD+ / NADH (RC00001)
4-Guanidinobutanoate / 4-Guanidinobutanal (RC00080)

[Pathways]
Arginine and proline metabolism (map00330)
Metabolic pathways (map01100)

The reaction described above: 4-guanidinobutanal:NAD+ 1-oxidoreductase
KEGG reaction R03177

[Enzymes]
gamma-guanidinobutyraldehyde dehydrogenase (EC 1.2.1.54)

[Orthologs]
4-guanidinobutyraldehyde dehydrogenase / NAD-dependent aldehyde dehydrogenase (kauB, K12254)

[Cross-references]
RHEA: 14384
